Pathway: GMP biosynthesis
Organism: Rhizobium rhizogenes (strain K84 / ATCC BAA-868) (Agrobacterium radiobacter)

Class: Purine metabolism

Sub-pathway: GMP from XMP (L-Gln route)
Step 1 of 1: GMP synthase [glutamine-hydrolyzing], gene guaA (Arad_0510), UniProt B9J7L1, EC 6.3.5.2
  XMP + L-glutamine + ATP + H2O = GMP + L-glutamate + AMP + diphosphate + 2 H(+) [RHEA:11680]
  Function: Catalyzes the synthesis of GMP from XMP.
  Evidence for the pathway: by sequence model
